diauxic (BOUNDS) (SBML model, repository matthiaskoenig/sbmlutils)

Diauxic Growth Model
Model version: 9
BOUNDS submodel
Submodel for dynamically calculating the flux bounds. The dynamically changing flux bounds are the input to the FBA model.
Description
Dynamic Flux Balance Analysis of Diauxic Growth in Escherichia coli
The key variables in the mathematical model of the metabolic network are the glucose concentration (Glcxt), the acetate concentration (Ac), the biomass concentration (X), and the oxygen concentration (O2) in the gas phase.
This file has been produced by Matthias Koenig.
Copyright © 2017 Matthias Koenig
Redistribution and use of any part of this model, with or without modification, are permitted provided that the following conditions are met:
Redistributions of this SBML file must retain the above copyright notice, this list of conditions and the following disclaimer.
Redistributions in a different form must reproduce the above copyright notice, this list of conditions and the following disclaimer in the documentation and/or other materials provided with the distribution.

Compartments: bioreactor (size 1)

Species
- glucose: symbol Glcxt; initial 10.8
- acetate: symbol Ac; initial 0.4
- oxygen: symbol O2; initial 0.21
- biomass: symbol X; initial 0.001

Rules and equations
- lb_kin_EX_Glcxt = (-Vmax_EX_Glcxt) * Glcxt / (Km_EX_Glcxt + Glcxt)
- lb_kin_EX_O2 = -Vmax_EX_O2
- lb_EX_Ac = max(lb_default, (-Ac) * bioreactor / dt)
- lb_EX_Glcxt = max(lb_kin_EX_Glcxt, (-Glcxt) * bioreactor / dt)
- lb_EX_O2 = max(lb_kin_EX_O2, (-O2) * bioreactor / dt)
- lb_EX_X = max(lb_default, (-X) * bioreactor / dt)

Functions
- max(x, y) = {x if x > y; otherwise y}
- min(x, y) = {x if x < y; otherwise y}

Parameters
dt (fba timestep) = 0.1 3600*second; zero (zero bound) = 0 10^-3 mole 3600*second^-1; lb_default (default lower bound) = -1000 10^-3 mole 3600*second^-1; ub_default (default upper bound) = 1000 10^-3 mole 3600*second^-1; ub_EX_Ac = 1000 10^-3 mole 3600*second^-1; ub_EX_Glcxt = 1000 10^-3 mole 3600*second^-1; ub_EX_O2 = 1000 10^-3 mole 3600*second^-1; ub_EX_X = 1000 10^-3 mole 3600*second^-1; Vmax_EX_O2 = 15 10^-3 mole 3600*second^-1; Vmax_EX_Glcxt = 10 10^-3 mole 3600*second^-1; Km_EX_Glcxt (Km_vGlcxt) = 0.015 10^-3 mole litre^-1